The folate/Hcy metabolic pathway
Genetic and Lifestyle Variables Associated with Homocysteine Concentrations and the Distribution of Folate Derivatives in Healthy Premenopausal Women. Carolyn M. Summers, et al. Birth Defects Res A Clin Mol Teratol. ;88(8):679-688. PMC4051228, F1

The folate/Hcy metabolic pathway. 5-MTHF, 5-methyltetrahydrofolate; 5,10-MTHF, 5,10-methenyltetrahydrofolate; CBS, cystathionine beta-synthase; DHF, dihydrofolate; DHFR, dihydrofolate reductase; dTMP, deoxythymidine monophosphate; dUMP, deoxyuridine monophosphate; Hcy, homocysteine; M, methylenetetrahydrofolate dehydrogenase 1, methenyltetrahydrofolate cyclohydrolase, formyltetrahydrofolate synthetase 1958G>A; MTHFR, methylenetetrahydrofolate reductase; MTR, methionine synthase; MTRR, methionine synthase reductase; RFC1, reduced folate carrier 1; SAH, S-adenosylhomocysteine; SAM, S-adenosylmethionine; SHMT1, serine hydroxymethyltransferase 1; THF, tetrahydrofolate; TYMS, thymidylate synthase.

Text mining of the figure suggests these Homo sapiens genes: RFC1, MTHFR, TYMS, MTRR, CBS, MTR, DHFR
